MNXR198309: D-galactose 1-epimerase

Reaction: beta-D-galactose (MNXM112) = alpha-D-galactose (MNXM1364486)
Mass and charge balanced.
Compounds:
- beta-D-galactose (MNXM112; chebi:27667), C6H12O6, charge 0, SMILES OC[C@H]1O[C@@H](O)[C@H](O)[C@@H](O)[C@H]1O
- alpha-D-galactose (MNXM1364486; chebi:28061), C6H12O6, charge 0, SMILES OC[C@H]1O[C@H](O)[C@H](O)[C@@H](O)[C@H]1O
EC numbers: 5.1.3.3 (aldose 1-epimerase)

The same reaction in each source database:
- MetaCyc ALDOSE1EPIM-RXN: beta-D-galactopyranose <=> alpha-D-galactopyranose
- Rhea 28675: alpha-D-galactose = beta-D-galactose
- SABIO-RK 7775: alpha-D-Galactose = beta-D-Galactose
- ModelSEED rxn19128 (D-galactose 1-epimerase; ALDOSE1EPIM-RXN.c): beta D-Galactose = alpha-D-Galactose
- ModelSEED rxn19129 (D-galactose 1-epimerase; ALDOSE1EPIM-RXN.p): beta D-Galactose = alpha-D-Galactose
- ModelSEED rxn27703 (D-galactose 1-epimerase; ALDOSE1EPIM-RXN.d): beta D-Galactose = alpha-D-Galactose
